Text mining of the figure suggests these Homo sapiens genes: GSK3B, C3, C9
Text mining of the figure suggests these Mus musculus genes: Gsk3b, C3, C9, Maoa

Caption: Relationships between mitochondrial and serotoninergic dysfunctions. (1) Haem from C-IV of OXPHOS released from mitochondria through increased mPTP opening bind with cytosol Aβ to form haem-Aβ complexes. (2) Mitochondrial dysfunction enhances the clearance of 5-HT through the combined effects of haem-Aβ complexes and peroxide activity (H2O2) from defective ETC. (3) Enhanced activity of MAO-A excessively breaks down 5-HT, leading to 5-HT-deficiency and H2O2, which lowers the efficiency of the TCA cycle. (4) 5-HT is associated with increased ROS levels (further research is needed to elucidate the precise molecular mechanisms), which damage enzymes in the TCA cycle. (5) Loss of 5-HT leads to the loss of anti-oxidative and anti-inflammatory melatonin, indirectly facilitating oxidative damage in mitochondria, reducing the activation of the Bcl-2 pathway. (6) Increased mPTP opening on the mitochondrial membrane leads to the release of cyt c, activating mitochondrial-mediated caspase-activated apoptosis. (7) Decreased 5-HT binding to 5HT-1A receptors hinders mitochondrial anterograde trafficking via inhibition of Akt and subsequent GSK3β stimulation, leading to altered normal energy distribution in the brain. Arrows indicate stimulation, whereas a line with an end bar indicates inhibition. A plus sign in circle (?) refers to catalysation and a question mark in triangle () represents the need for future studies. Abbreviations: 5-HIAA, 5-Hydroxyindoleacetic acid; 5-HT, serotonin; 5-HT1A receptor, serotonin 1A receptor; Akt, protein kinase B; Aβ, amyloid-beta; Bcl-2, B-cell lymphoma 2; C-IV, complex IV in electron transport chain; C3, caspase 3; C9, caspase 9; cyt c, cytochrome c; DHT, 5,7-dihydroxytryptamine; GSK3β, glycogen synthase kinase-3 beta; H2O2, hydrogen peroxide; MAO-A, monoamine oxidase A; mPTP, mitochondrial permeability transition pore; O2•-, superoxide radicals; OXPHOS, oxidative phosphorylation; ROS, reactive oxygen species; SOD, superoxide dismutase; TCA cycle, tricarboxylic acid cycle; TPH, tryptophan hydroxylase; VMAT2, vesicular monoamine transporter 2.
Paper: Relationships between Mitochondrial Dysfunction and Neurotransmission Failure in Alzheimer’s Disease. Kan Yin Wong, et al. Aging Dis. 2020 Oct;11(5):1291-1316. PMC7505271, F2
Pathway figure: Relationships between mitochondrial and serotoninergic dysfunctions
